Type: protein
Organism: Homo sapiens

Targets:
[this protein] up-regulates Base-excision_repair (phenotype) (indirect). PMID 23545420
[this protein] up-regulates DNA_repair (phenotype) (indirect). PMID 26221032

Regulator: OGG1
Identifier: O15527
Protein name: N-glycosylase/DNA lyase